MNXR200641: dihydrofolate synthase

Reaction: (6S)-5,6,7,8-tetrahydrofolate (MNXM1103936) + H(+) (MNXM1) + ADP (MNXM40333) + phosphate (MNXM9) = ATP (MNXM3) + L-glutamate (MNXM741173) + (6S)-5,6,7,8-tetrahydropteroate (MNXM83928)
Mass and charge balanced.
Compounds:
- (6S)-5,6,7,8-tetrahydrofolate (MNXM1103936; chebi:57453), C19H21N7O6, charge -2, SMILES NC1=NC2=C(N[C@@H](CNC3=CC=C(C(=O)N[C@@H](CCC(=O)[O-])C(=O)[O-])C=C3)CN2)C(=O)N1
- H(+) (MNXM1; mnx:PROTON), H, charge 1, SMILES [H+]
- ADP (MNXM40333; chebi:456216), C10H12N5O10P2, charge -3, SMILES NC1=NC=NC2=C1N=CN2[C@@H]1O[C@H](COP(=O)([O-])OP(=O)([O-])[O-])[C@@H](O)[C@H]1O
- phosphate (MNXM9; chebi:43474), HO4P, charge -2, SMILES [H]OP(=O)([O-])[O-]
- ATP (MNXM3; chebi:30616), C10H12N5O13P3, charge -4, SMILES NC1=NC=NC2=C1N=CN2[C@@H]1O[C@H](COP(=O)([O-])OP(=O)([O-])OP(=O)([O-])[O-])[C@@H](O)[C@H]1O
- L-glutamate (MNXM741173; chebi:29985), C5H8NO4, charge -1, SMILES [NH3+][C@@H](CCC(=O)[O-])C(=O)[O-]
- (6S)-5,6,7,8-tetrahydropteroate (MNXM83928; chebi:85414), C14H15N6O3, charge -1, SMILES NC1=NC2=C(N[C@@H](CNC3=CC=C(C(=O)[O-])C=C3)CN2)C(=O)N1
EC numbers: 6.3.2.12 (dihydrofolate synthase)

The same reaction in each source database:
- MetaCyc RXN2DNV-43: L-glutamate + tetrahydropteroate + ATP => 5,6,7,8-tetrahydrofolate + phosphate + ADP + H+
